SMAD2-SMAD4 complex
Organism: Homo sapiens
Complex Portal accession: CPX-3208
Also called: SMAD2/SMAD4 transcription factor complex
Assembly: Heterotrimer

A transcription factor complex which binds to the promoters of target genes and recruits co-activators and histone acetyltransferases, such as p300, CBP and P300/CBP-associated factor, facilitating transcription. In response to TGF-beta/activin-family protein binding, TGF-beta type II receptors phosphorylate TGF-beta type I receptors (ALK4, 5 and 7) which in turn phosphorylates SMAD2 on two Ser-465 and Ser-467. This enables binding to SMAD4 to form heteromeric SMAD complexes that enter the nucleus to initiate gene transcription. Because of their relatively low DNA-binding affinity, SMAD complexes interact with a wide variety of DNA-binding proteins, crosstalk with other signalling pathways and interaction with other DNA-binding cofactors define the specific binding patterns of SMADs; in addition, interaction with coactivators/corepressors modulates their transcriptional activity.

Properties: Preferential formation of the regulatory R-Smad/SMAD4 heterotrimer over the R-Smad homotrimer is largely enthalpy driven, contributed by the unique presence of strong electrostatic interactions within the heterotrimeric interfaces. These electrostatic interactions exist only in the heterotrimer due to specific charged residues in the SMAD4 subunit, Asp-493 and Arg-378, mediating complementary electrostatic interactions with the neighbouring R-Smad subunits.

Gene Ontology: transcription, DNA-templated (GO:0006351); activin receptor signaling pathway (GO:0032924); heteromeric SMAD protein complex (GO:0071144); sequence-specific DNA binding (GO:0043565); DNA-binding transcription factor activity (GO:0003700)

Components:
- SMAD4 (SMAD family member 4, UniProt Q13485), 1 copy
- SMAD2 (SMAD family member 2, UniProt Q15796), 2 copies

Reactome: R-HSA-206827
PDB structures: 1u7v
Evidence: physical interaction evidence used in manual assertion (ECO:0000353); intact:EBI-1040189
References: PMID 16322555